(R)-pantothenate biosynthesis in Citrobacter koseri (strain ATCC BAA-895 / CDC 4225-83 / SGSC4696)

Class: Cofactor biosynthesis

Sub-pathway: (R)-pantoate from 3-methyl-2-oxobutanoate
Step 1 of 2: 3-methyl-2-oxobutanoate hydroxymethyltransferase, gene panB (CKO_03228), UniProt A8ALE9, EC 2.1.2.11
  (6R)-5,10-methylene-5,6,7,8-tetrahydrofolate + 3-methyl-2-oxobutanoate + H2O = 2-dehydropantoate + (6S)-5,6,7,8-tetrahydrofolate [RHEA:11824]
  Cofactors: Mg(2+)
  Location: Cytoplasm
  Evidence for the pathway: by sequence model

Sub-pathway: beta-alanine from L-aspartate
Step 1 of 1: Aspartate 1-decarboxylase, gene panD (CKO_03230), UniProt A8ALF1, EC 4.1.1.11
  L-aspartate + H(+) = beta-alanine + CO2 [RHEA:19497]
  Cofactors: pyruvate
  Location: Cytoplasm
  Evidence for the pathway: by sequence model
